Regulated entity: iron(3+)
Type: small molecule
Organism: Homo sapiens
Identifier: CHEBI:29034

Curated causal relations that act on it:
LTF (Lactotransferrin) up-regulates the quantity of iron(3+) (small molecule) by relocalization.
  Evidence (PMID 11747454; Homo sapiens): Lactoferrin (Lf), a major iron-binding protein in human milk, has been suggested to have multiple biological roles such as facilitating iron absorption, modulating the immune system, embryonic development, and cell proliferation.